Persistent Fetal Circulation Syndrome
Organism: Homo sapiens
Source: DisGeNet, disease

Members (2):
1. CPS1, FOXF1